dimethylamine monooxygenase
Rhea reaction RHEA:54828

Enzyme classification: EC 1.14.13.238, dimethylamine monooxygenase
Equation: dimethylamine + NADPH + O2 + H(+) = methylamine + formaldehyde + NADP(+) + H2O
Left side:
- dimethylamine [dimethylaminium]: CHEBI:58040; formula C2H8N, charge 1; SMILES C[NH2+]C
- NADPH [NADPH(4−)]: CHEBI:57783; formula C21H26N7O17P3, charge -4; SMILES NC(=O)C1=CN([C@@H]2O[C@H](COP(=O)([O-])OP(=O)([O-])OC[C@H]3O[C@@H](n4cnc5c(N)ncnc54)[C@H](OP(=O)([O-])[O-])[C@@H]3O)[C@@H](O)[C@H]2O)C=CC1
- O2 [dioxygen]: CHEBI:15379; formula O2, charge 0; SMILES O=O
- H(+) [hydron]: CHEBI:15378; formula H, charge 1; SMILES [H+]
Right side:
- methylamine [methylammonium]: CHEBI:59338; formula CH6N, charge 1; SMILES C[NH3+]
- formaldehyde: CHEBI:16842; formula CH2O, charge 0; SMILES C=O
- NADP(+) [NADP(3−)]: CHEBI:58349; formula C21H25N7O17P3, charge -3; SMILES NC(=O)c1ccc[n+]([C@@H]2O[C@H](COP(=O)([O-])OP(=O)([O-])OC[C@H]3O[C@@H](n4cnc5c(N)ncnc54)[C@H](OP(=O)([O-])[O-])[C@@H]3O)[C@@H](O)[C@H]2O)c1
- H2O [water]: CHEBI:15377; formula H2O, charge 0; SMILES O
Reaction SMILES (left to right): C[NH2+]C.NC(=O)C1=CN([C@@H]2O[C@H](COP(=O)([O-])OP(=O)([O-])OC[C@H]3O[C@@H](N4C=NC5=C4N=CN=C5N)[C@H](OP(=O)([O-])[O-])[C@@H]3O)[C@@H](O)[C@H]2O)C=CC1.O=O.[H+]>>C[NH3+].[H]C([H])=O.NC(=O)C1=CC=C[N+]([C@@H]2O[C@H](COP(=O)([O-])OP(=O)([O-])OC[C@H]3O[C@@H](N4C=NC5=C4N=CN=C5N)[C@H](OP(=O)([O-])[O-])[C@@H]3O)[C@@H](O)[C@H]2O)=C1.[H]O[H]
Status: approved, chemically balanced.
Cross-references: KEGG R11805

Enzymes curated in Swiss-Prot (1 proteins, 1 organisms):
- Ectopseudomonas mendocina (strain ymp) (Pseudomonas mendocina): Pmen_3455, Heme-dependent oxidative N-demethylase alpha subunit (A4XXY9; physiological direction left-to-right; experimental; PMID:27851736)

Literature: PMID:28304370, PMID:4401380, PMID:4389011, PMID:3624236
